Organism: Homo sapiens

Regulation collected from pathway and interaction resources:
1. AR (Androgen receptor) regulates transcription of [this gene product] [HTRIdb; PMID 20610535]

Intercellular roles and location: intracellular, transmembrane, transmembrane predicted

Target: OPA3
Identifier: Q9H6K4
Protein name: Optic atrophy 3 protein